Organism: Streptococcus pyogenes serotype M12 (strain MGAS9429)

Sub-pathway: malonyl-CoA from acetyl-CoA
Step 1 of 1: Acetyl-coenzyme A carboxylase carboxyl transferase subunit alpha, gene accA (MGAS9429_Spy1486), UniProt Q1JKF0, EC 2.1.3.15
  N(6)-carboxybiotinyl-L-lysyl-[protein] + acetyl-CoA = N(6)-biotinyl-L-lysyl-[protein] + malonyl-CoA [RHEA:54728]
  Location: Cytoplasm
  Function: Component of the acetyl coenzyme A carboxylase (ACC) complex. First, biotin carboxylase catalyzes the carboxylation of biotin on its carrier protein (BCCP) and then the CO(2) group is transferred by the carboxyltransferase to acetyl-CoA to form malonyl-CoA.
  Evidence for the pathway: by sequence model
Step 1 of 1: Acetyl-coenzyme A carboxylase carboxyl transferase subunit beta, gene accD (MGAS9429_Spy1487), UniProt Q1JKE9, EC 2.1.3.15
  N(6)-carboxybiotinyl-L-lysyl-[protein] + acetyl-CoA = N(6)-biotinyl-L-lysyl-[protein] + malonyl-CoA [RHEA:54728]
  Cofactors: Zn(2+)
  Location: Cytoplasm
  Function: Component of the acetyl coenzyme A carboxylase (ACC) complex. Biotin carboxylase (BC) catalyzes the carboxylation of biotin on its carrier protein (BCCP) and then the CO(2) group is transferred by the transcarboxylase to acetyl-CoA to form malonyl-CoA.
  Evidence for the pathway: by sequence model

Pathway: malonyl-CoA biosynthesis (lipid metabolism) in Streptococcus pyogenes serotype M12 (strain MGAS9429).
